Curated chemical-gene interactions, Comparative Toxicogenomics Database
Organism: Homo sapiens

The compound analog results in decreased expression of mRNA:
- BCL2 (PMID 26721448)

The compound results in decreased expression of mRNA:
- BCL2 (PMID 26721448)

Compound: Clay (MeSH D000077215)
